SRSF1 (serine/arginine-rich splicing factor 1)
Signalling relations curated in SPIKE. Organism: Homo sapiens.

- Member of: Spliceosomal E Complex (complex); Ligated exon containing complex (complex); 3' end cleaved, ligated exon containing complex (complex); ATAC A Complex (complex); Spliceosomal active C complex with lariat containi (complex)
- Upstream: ATM activates (+) SRSF1 by phosphorylation [Kato 2008, PMID 18070599]
- Interacts with: LUC7L3 (Y2H) [PMID 12565863]; CLK1 (IP) [PMID 16189514]; SRPK2 (IP) [PMID 16189514]; NFYA (Y2H) [PMID 17145710]; NPM1 (IP) [PMID 16376875]; RNPS1 (Y2H) [PMID 17145710, 17353931]; SEC14L2 [PMID 15184380]; PRPF4 (IP) [PMID 16189514]; LNX1 (IP) [PMID 16189514, 16713569]; SF3A2 [PMID 17332742]; U2AF2 (IP) [PMID 16189514, 16713569]; U2AF1 (IP) [PMID 16189514]; TOP1 (Y2H) [PMID 17145710]; SRPK1 (Y2H) [PMID 17145710]; SCAF11 (IP) [PMID 16713569]; RP9 (Y2H) [PMID 15652350, 17145710]; DIDO1 (IP) [PMID 16189514]; CIRSR (Y2H) [PMID 15652350]; YWHAQ (Y2H) [PMID 17145710, 17353931]; YWHAG (Y2H) [PMID 17145710]; C1QBP (IP) [PMID 16713569]; NXF1 (Y2H) [PMID 17145710]